Curated chemical-gene interactions, Comparative Toxicogenomics Database
Organism: Mus musculus

The compound results in increased activity of protein:
- Cftr (PMID 15513933)

Compound: Vasopressins (MeSH D014667)
